Target: SIK1
Organism: Homo sapiens
Identifier: P57059
Protein name: Serine/threonine-protein kinase SIK1

Regulation collected from pathway and interaction resources:
STK11 (Serine/threonine-protein kinase STK11) activates SIK1 [BEL-Large-Corpus, PhosphoNetworks, PhosphoSite, REACH, SIGNOR, Sparser, Wang, dbPTM, iPTMnet, phosphoELM; PMID 14976552, 18946175, 31233505, 32020874, 33588892, 18348280]
SIK1 (Serine/threonine-protein kinase SIK1) acts on SIK1 [NetPath, dbPTM, iPTMnet; PMID 18725536, 18348280]
ATM (Serine-protein kinase ATM) acts on SIK1 [SPIKE; PMID 17525332]
CAMK1 (Calcium/calmodulin-dependent protein kinase type 1) acts on SIK1 [Sparser, iPTMnet; PMID 33861845]
GSK3B (Glycogen synthase kinase-3 beta) activates SIK1 [REACH, RLIMS-P, SIGNOR, Sparser, iPTMnet; PMID 18348280]
Signalling regulators without a cited paper, each activates SIK1: MAPK14 [PhosphoNetworks, Wang]; TGFB1 [Wang]
AR (Androgen receptor) regulates transcription of SIK1 [HTRIdb; PMID 20610535]
CREB1 (Cyclic AMP-responsive element-binding protein 1) induces transcription of SIK1 [ExTRI, HOCOMOCO, JASPAR, KEGG, NTNU.Curated, DoRothEA confidence C; PMID 24106266]
Phosphorylation at Thr182 by STK11 [BEL-Large-Corpus, KEA, PhosphoNetworks, PhosphoSite, REACH, SIGNOR, Sparser, dbPTM, phosphoELM; PMID 14976552, 18946175, 31233505, 32020874, 33588892, 18348280]
Binding partners, no direction known: GINS4 [HINT, IntAct; PMID 27592030, 32707033, 33961781, 32296183]; YWHAE [IntAct, SPIKE, Wang; PMID 36931259, 17145710]; YWHAZ [HINT, HPRD, IntAct, SPIKE, Wang; PMID 16306228, 32707033, 17145710]

Intercellular roles and location: intracellular, receptor, transmembrane
NetPath pathways: Transforming growth factor beta (TGF-beta) receptor
SignaLink pathways: TGF